Pathway figure: Effect of rm‐GALC on autophagy regulation
Paper: Investigating the Cellular Effects of GALC Dosing in Enzyme Replacement Therapy for Krabbe Disease Supports the Role of Nanomedicine. Ambra Del Grosso, et al. Adv Biol (Weinh). 2025 Jul 01;9(9). PMC12447118, F8

Caption: Effect of rm‐GALC on autophagy regulation. This schematic illustrates the hypothesized impact of rm‐GALC dosing on autophagy regulation. Administration of a supra‐physiological dose may overwhelm the autophagy flux, impairing the proper degradation of materials within the pathway. Conversely, our results indicate that administering a physiological dose of rm‐GALC sufficient to restore normal enzymatic activity supports the recovery of autophagy flux. This promotes the clearance of abnormally accumulated materials typically observed in TWI cells. These findings underscore the importance of precise dosing in therapeutic strategies aiming to restore GALC activity and normalize cellular processes in KD tissues, strongly supporting the role of nanomedicine‐based ERT strategies. A schematic nanovector representation is shown: stabilized reverse micelle (SRMs; right) and polymeric nanoparticles (PLGA‐NPs; left). RmGALC = recombinant murine Galactosylceramidase; TWI = Twitcher; ERT = enzyme replacement therapy
